OPA1: pathway-derived functional interactions
Reactome functional interaction network. Organism: Homo sapiens.

OPA1 is acted on by [catalysis] OMA1.
OPA1 is acted on by [expression control] EP300.
OPA1 is functionally linked, without direction, to [same complex, shared input] YME1L1.